# zinc finger FYVE domain-containing protein 21
KEGG ortholog K24779
Symbol: ZFYVE21

Functional classification:
  KEGG Orthology (KO) > Brite Hierarchies > Protein families: signaling and cellular processes > Domain-containing proteins not elsewhere classified
  Domain-containing proteins not elsewhere classified > Other domain-containing proteins > FYVE domain-containing proteins

Genes in model organisms:
  Homo sapiens (human): ZFYVE21
  Mus musculus (house mouse): Zfyve21
  Rattus norvegicus (rat): Zfyve21
  Danio rerio (zebrafish): zfyve21

References:
  Nagano M et al. ZF21 protein regulates cell adhesion and motility. J Biol Chem 285:21013-22 (2010) doi:10.1074/jbc.M110.106443
